kynurenine--glyoxylate transaminase
Rhea reaction RHEA:65900

Enzyme classification: EC 2.6.1.63, kynurenine--glyoxylate transaminase
Equation: 3-hydroxy-L-kynurenine + glyoxylate = xanthurenate + glycine + H2O
Left side:
- 3-hydroxy-L-kynurenine [3-hydroxy-L-kynurenine zwitterion]: CHEBI:58125; formula C10H12N2O4, charge 0; SMILES Nc1c(O)cccc1C(=O)C[C@H]([NH3+])C(=O)[O-]
- glyoxylate: CHEBI:36655; formula C2HO3, charge -1; SMILES O=CC(=O)[O-]
Right side:
- xanthurenate: CHEBI:71201; formula C10H6NO4, charge -1; SMILES O=C([O-])c1cc(O)c2cccc(O)c2n1
- glycine [glycine zwitterion]: CHEBI:57305; formula C2H5NO2, charge 0; SMILES [NH3+]CC(=O)[O-]
- H2O [water]: CHEBI:15377; formula H2O, charge 0; SMILES O
Reaction SMILES (left to right): NC1=C(O)C=CC=C1C(=O)C[C@H]([NH3+])C(=O)[O-].[H]C(=O)C(=O)[O-]>>O=C([O-])C1=N/C2=C(O)C=CC=C2/C(O)=C\1.[NH3+]CC(=O)[O-].[H]O[H]
Status: approved, chemically balanced.
Cross-references: Reactome R-HSA-9972889.1; MetaCyc RXN-21999
Comment: Multi-step reaction: RHEA:65904 and RHEA:65892

Enzymes curated in Swiss-Prot (11 proteins, 7 organisms):
- Aedes aegypti (Yellowfever mosquito) (Culex aegypti): HKT, 3-hydroxykynurenine transaminase (Q0IG34; experimental; PMID:11880382, PMID:12220660)
- Anopheles gambiae (African malaria mosquito): HKT, 3-hydroxykynurenine transaminase (Q7PRG3; experimental; PMID:16262702)
- Homo sapiens (Human): KYAT3, Kynurenine--oxoglutarate transaminase 3 (Q6YP21; physiological direction left-to-right; by similarity); AADAT, Kynurenine/alpha-aminoadipate aminotransferase, mitochondrial (Q8N5Z0; experimental; PMID:18620547)
- Mus musculus (Mouse): Kyat3, Kynurenine--oxoglutarate transaminase 3 (Q71RI9; physiological direction left-to-right; experimental; PMID:19029248); Aadat, Kynurenine/alpha-aminoadipate aminotransferase, mitochondrial (Q9WVM8; by similarity)
- Rattus norvegicus (Rat): Kyat3, Kynurenine--oxoglutarate transaminase 3 (Q58FK9; physiological direction left-to-right; by similarity); Aadat, Kynurenine/alpha-aminoadipate aminotransferase, mitochondrial (Q64602; physiological direction left-to-right; experimental; PMID:7493966)
- Bos taurus (Bovine): KYAT3, Kynurenine--oxoglutarate transaminase 3 (Q0P5G4; physiological direction left-to-right; by similarity); AADAT, Kynurenine/alpha-aminoadipate aminotransferase, mitochondrial (Q5E9N4; by similarity)
- Danio rerio (Zebrafish) (Brachydanio rerio): kyat3, Kynurenine--oxoglutarate transaminase 3 (Q7T3E5; physiological direction left-to-right; by similarity)

Literature: PMID:19029248, PMID:2072101, PMID:18620547, PMID:11880382, PMID:16262702
